Pathway figure: Inter-relationship between genes involved in the GH-IGF pathway containing SNPs associated with risk of lung cancer
Paper: Variants in the GH-IGF axis confer susceptibilityto lung cancer. Matthew F. Rudd, et al. Genome Res. 2006 Jun;16(6):693-701. PMC1473180, Figure 1
Candidate Homo sapiens genes, from OCR of the figure and alias matching: FGF2, BRD2, PRKCE

Caption: Inter-relationship between genes involved in the GH-IGF pathway containing SNPs associated with risk of lung cancer. Interactions were established using Pathway Assist software and are color-coded as follows: blue (expression), gray (regulation), and red (protein binding). Supporting publications are indicated with the corresponding NCBI Entrez PubMed ID in square brackets. (1) Binding [12,888,636]; (2) Binding [11,832,396]; (3) Expression [11,849,991]; (4) Expression [11,606,442]; (5) Binding [11,126,270]; (6) Binding [15,140,223]; (7) Binding [10,982,804]; (8) Binding [11,751,588]; (9) Regulation [14,517,795]; (10) Regulation [11,395,482]; (11) Regulation [15,047,863]. Validated nsSNPs with frequency data from Caucasian populations were not available in dbSNP Build 123 for genes AKT1, ARG2, FGF2, IGF1, PZDK1, and PRKCE. found association between lung cancer and SNP T790M.
